# Rho1 guanine nucleotide exchange factor TUS1 (TUS1, UniProt Q06412)

Organism: Saccharomyces cerevisiae S288C

## Function
Guanine nucleotide exchange factor (GEF) that modulates Rho1p activity; involved in the cell integrity signaling pathway; interacts with Rgl1p; localization of Tus1p to the bed neck is regulated by Rgl1p; multicopy suppressor of tor2 mutation and ypk1 ypk2 double mutation; potential Cdc28p substrate. - Yeast Genome

## Regulation
Rho1 guanine nucleotide exchange factor TUS1 activates (+) GTP-binding protein RHO1